BMF (Bcl2 modifying factor)
Signalling relations curated in SPIKE. Organism: Homo sapiens.

Member of: BH3 fam (family)
Upstream: MIR221 inhibits (-) BMF. Luciferase activity assay [Gramantieri 2009, PMID 19671867]
Upstream: MAPK8 activates (+) BMF by phosphorylation. Leadinf to apoptosis [Show 2008, PMID 18222916]
Upstream: DYNLL2 inhibits (-) BMF by physical interaction [Cory S 2002, PMID 12209154]
Upstream: MIR125B1 inhibits (-) BMF by mrna stability [Xia 2009, PMID 19471102]
Downstream: BMF inhibits (-) BCL2L2 by physical interaction [Puthalakath 2001, PMID 11546872]
Downstream: BMF inhibits (-) BCL2L1 by physical interaction [Puthalakath 2001, PMID 11546872]
Downstream: BMF inhibits (-) MCL1 by physical interaction [Puthalakath 2001, PMID 11546872]
Downstream: BMF inhibits (-) BCL2 by physical interaction [Puthalakath 2001, PMID 11546872]
Interacts with: BCL2L1 (Y2H) [PMID 11546872]; BCL2 (Y2H) [PMID 11546872]; PDCL2 [PMID 11483992]; BCL2L2 (Y2H) [PMID 11546872]; MCL1 (Y2H) [PMID 11546872]